Reaction: H(+) + N-acetyl-beta-D-glucosamine + a 3-phospho-alpha-D-Man-(1->2)-alpha-D-Man-(1->2)-alpha-D-Man-(1->3)-[alpha-D-Man-(1->2)-alpha-D-Man-(1->3)-[alpha-D-Man-(1->6)]-alpha-D-Man-(1->6)]-beta-D-Man-(1->4)-beta-D-GlcNAc-(1->4)-alpha-D-GlcNAc-L-asparaginyl-[lysosomal protein] = an alpha-D-GlcNAc-(phospho)-6-alpha-D-Man-(1->2)-alpha-D-Man-(1->2)-alpha-D-Man-(1->3)-[alpha-D-Man-(1->2)-alpha-D-Man-(1->3)-[alpha-D-Man-(1->6)]-alpha-D-Man-(1->6)]-beta-D-Man-(1->4)-beta-D-GlcNAc-(1->4)-alpha-D-GlcNAc-L-asparaginyl-[lysosomal protein] + H2O
Mass and charge balanced.
Compounds:
- H(+) (MNXM1; mnx:PROTON), H, charge 1, SMILES [H+]
- N-acetyl-beta-D-glucosamine (MNXM2138; chebi:28009), C8H15NO6, charge 0, SMILES CC(=O)N[C@@H]1[C@@H](O)[C@H](O)[C@@H](CO)O[C@H]1O
- a 3-phospho-alpha-D-Man-(1->2)-alpha-D-Man-(1->2)-alpha-D-Man-(1->3)-[alpha-D-Man-(1->2)-alpha-D-Man-(1->3)-[alpha-D-Man-(1->6)]-alpha-D-Man-(1->6)]-beta-D-Man-(1->4)-beta-D-GlcNAc-(1->4)-alpha-D-GlcNAc-L-asparaginyl-[lysosomal protein] (MNXM731916; metacycM:GLYCOPROTEIN-PHOSPHO-D-MANNOSE), C68H111N4O55P*2, charge -2, SMILES [*]N[C@@H](CC(=O)NC1O[C@H](CO)[C@@H](O[C@@H]2O[C@H](CO)[C@@H](O[C@@H]3O[C@H](CO[C@H]4O[C@H](CO[C@H]5O[C@H](CO)[C@@H](O)[C@H](O)[C@@H]5O)[C@@H](O)[C@H](O[C@H]5O[C@H](CO)[C@@H](O)[C@H](O)[C@@H]5O[C@H]5O[C@H](CO)[C@@H](O)[C@H](O)[C@@H]5O)[C@@H]4O)[C@@H](O)[C@H](O[C@H]4O[C@H](CO)[C@@H](O)[C@H](O)[C@@H]4O[C@H]4O[C@H](CO)[C@@H](O)[C@H](O)[C@@H]4O[C@H]4O[C@H](COP(=O)([O-])[O-])[C@@H](O)[C@H](O)[C@@H]4O)[C@@H]3O)[C@H](O)[C@H]2NC(C)=O)[C@H](O)[C@H]1NC(C)=O)C([*])=O
- an alpha-D-GlcNAc-(phospho)-6-alpha-D-Man-(1->2)-alpha-D-Man-(1->2)-alpha-D-Man-(1->3)-[alpha-D-Man-(1->2)-alpha-D-Man-(1->3)-[alpha-D-Man-(1->6)]-alpha-D-Man-(1->6)]-beta-D-Man-(1->4)-beta-D-GlcNAc-(1->4)-alpha-D-GlcNAc-L-asparaginyl-[lysosomal protein] (MNXM737821; metacycM:LYSOSOMAL-ENZYME-N-ETCETERA-MANNOSE), C76H125N5O60P*2, charge -1, SMILES [*]N[C@@H](CC(=O)NC1O[C@H](CO)[C@@H](O[C@@H]2O[C@H](CO)[C@@H](O[C@@H]3O[C@H](CO[C@H]4O[C@H](CO[C@H]5O[C@H](CO)[C@@H](O)[C@H](O)[C@@H]5O)[C@@H](O)[C@H](O[C@H]5O[C@H](CO)[C@@H](O)[C@H](O)[C@@H]5O[C@H]5O[C@H](CO)[C@@H](O)[C@H](O)[C@@H]5O)[C@@H]4O)[C@@H](O)[C@H](O[C@H]4O[C@H](CO)[C@@H](O)[C@H](O)[C@@H]4O[C@H]4O[C@H](CO)[C@@H](O)[C@H](O)[C@@H]4O[C@H]4O[C@H](COP(=O)([O-])O[C@H]5O[C@H](CO)[C@@H](O)[C@H](O)[C@H]5NC(C)=O)[C@@H](O)[C@H](O)[C@@H]4O)[C@@H]3O)[C@H](O)[C@H]2NC(C)=O)[C@H](O)[C@H]1NC(C)=O)C([*])=O
- H2O (WATER; mnx:WATER), H2O, charge 0, SMILES [H]O[H]

The same reaction in each source database:
- MetaCyc: an alpha-D-GlcNAc-(phospho)-6-alpha-D-Man-(1->2)-alpha-D-Man-(1->2)-alpha-D-Man-(1->3)-[alpha-D-Man-(1->2)-alpha-D-Man-(1->3)-[alpha-D-Man-(1->6)]-alpha-D-Man-(1->6)]-beta-D-Man-(1->4)-beta-D-GlcNAc-(1->4)-alpha-D-GlcNAc-L-asparaginyl-[lysosomal protein] + H2O => a 3-phospho-alpha-D-Man-(1->2)-alpha-D-Man-(1->2)-alpha-D-Man-(1->3)-[alpha-D-Man-(1->2)-alpha-D-Man-(1->3)-[alpha-D-Man-(1->6)]-alpha-D-Man-(1->6)]-beta-D-Man-(1->4)-beta-D-GlcNAc-(1->4)-alpha-D-GlcNAc-L-asparaginyl-[lysosomal protein] + N-acetyl-beta-D-glucosamine + H+

Names: N-acetylglucosamine-1-phosphodiester alpha-N-acetylglucosaminidase
EC numbers: 3.1.4.45 (N-acetylglucosamine-1-phosphodiester alpha-N-acetylglucosaminidase)
Source identifiers: MetaCyc 3.1.4.45-RXN
MetaNetX MNXR139959
